stearate biosynthesis III (fungi)

Organisms with evidence: Homo sapiens, Arabidopsis thaliana
Source: MetaCyc

Identifier: PWY3O-355
Synonyms: fatty acid biosynthesis; stearic acid biosynthesis; octadecanoate biosynthesis; saturated fatty acid biosynthesis
Pathway class: Stearate Biosynthesis
Linked pathways: a palmitoyl-[acp domain within a fatty acid synthase] -> palmitate biosynthesis I (type I fatty acid synthase); stearate -> very long chain fatty acid biosynthesis II -> oleate biosynthesis II (animals and fungi); a palmitoyl-[acp] -> palmitate biosynthesis I (type I fatty acid synthase)
Expected taxonomic range: Fungi

Reactions in order:
1. a palmitoyl-[acp domain within a fatty acid synthase] + malonyl-CoA + H+ => a 3-oxooctadecanoyl-[acp domain within a fatty acid synthase] + CO2 + coenzyme A (EC 2.3.1.86; RXN3O-1803)
   enzyme: 3-oxo-acyl-[acyl-carrier protein] synthase (fatty acid synthase, alpha subunit), gene not recorded
2. a 3-oxooctadecanoyl-[acp domain within a fatty acid synthase] + NADPH + H+ => a (3R)-3-hydroxyoctadecanoyl-[acp domain within a fatty acid synthase] + NADP+ (EC 2.3.1.86; RXN-20769)
   enzyme: 3-oxoacyl-[acyl-carrier protein] reductase (fatty acid synthase, alpha subunit), gene not recorded
3. a (3R)-3-hydroxyoctadecanoyl-[acp domain within a fatty acid synthase] => a (2E)-octadec-2-enoyl-[acp domain within a fatty acid synthase] + H2O (EC 2.3.1.86; RXN-20770)
   enzyme: (3R)-3-hydroxyacyl-[acyl-carrier protein] dehydratase (fatty acid synthase, beta subunit), gene not recorded
4. a (2E)-octadec-2-enoyl-[acp domain within a fatty acid synthase] + NADPH + H+ => a stearoyl-[acp domain within a fatty acid synthase] + NADP+ (EC 2.3.1.86; RXN3O-5293)
   enzyme: trans-2,3-dehydroacyl-[acyl-carrier protein] reductase (fatty acid synthase, beta subunit), gene not recorded
5. a stearoyl-[acp domain within a fatty acid synthase] + coenzyme A => stearoyl-CoA + an [acyl carrier protein] domain within a fatty acid synthase (EC 2.3.1.86; RXN3O-5304)
   no enzyme is linked to this step in the database
6. stearoyl-CoA + H2O => H+ + stearate + coenzyme A (EC 3.1.2.2; RXN-9624)
   enzyme: stearoyl-CoA hydrolase [Homo sapiens], encoded by ACOT1 (Q86TX2); located in cytosol, cytoplasm
   enzyme: stearoyl-CoA hydrolase [Homo sapiens], encoded by ACOT2 (P49753); located in mitochondrion, mitochondrial lumen, peroxisome
   enzyme: stearoyl-CoA hydrolase [Homo sapiens], encoded by ACOT4 (Q8N9L9); located in peroxisome
   enzyme: Cytosolic acyl coenzyme A thioester hydrolase [Homo sapiens], encoded by ACOT7 (O00154); located in cytosol, mitochondrion, cytoplasm, nuclear lumen
   enzyme: stearoyl-CoA thioesterase [Arabidopsis thaliana], encoded by ACH2 (At1g01710)

Genes (5): ACOT1, ACOT2, ACOT4, ACOT7, ACH2
